MNXR134626: menth-8-en-2-ol:NAD+ oxidoreductase

Reaction: (1S,4R)-isodihydrocarvone (MNXM1863) = (1S,2R,4R)-neoisodihydrocarveol (MNXM4905)
Not balanced or not checked.
Compounds:
- (1S,4R)-isodihydrocarvone (MNXM1863; chebi:166), C10H16O, charge 0, SMILES C=C(C)[C@@H]1CC[C@H](C)C(=O)C1
- (1S,2R,4R)-neoisodihydrocarveol (MNXM4905; chebi:50232), C10H18O, charge 0, SMILES C=C(C)[C@@H]1CC[C@H](C)[C@H](O)C1
EC numbers: 1.1.1.296 (dihydrocarveol dehydrogenase)

The same reaction in each source database:
- ModelSEED rxn04250 (menth-8-en-2-ol:NAD+ oxidoreductase; (1S,2R,4R)-neoiso-dihydrocarveol dehydrogenase; R06384): (1S,2R,4R)-Neoiso-dihydrocarveol = 2 H+ + (1S,4R)-Iso-dihydrocarvone
